MNXR205649: reaction in the MetaNetX namespace

Reaction: 1,2-dibromoethane [side 1] = 1,2-dibromoethane [side 2]
Mass and charge balanced. Transport between compartments.

The same reaction in each source database:
- VMH HMR_7127: 1,2-Dibromoethane [extracellular] => 1,2-Dibromoethane [cytosol]
